Pathway: Protein export
KEGG reference pathway map03060
Class: Genetic Information Processing > Folding, sorting and degradation

The protein export is the active transport of proteins from the cytoplasm to the exterior of the cell, or to the periplasmic compartment in Gram-negative bacteria. The sec dependent pathway is the general protein export system that transports newly synthesized proteins into or across the cell membrane. The translocation channel is formed from a conserved trimeric membrane protein complex, called the Sec61/SecY complex. The twin-arginine translocation (Tat) pathway is another protein transport system that transports folded proteins in bacteria, archaea, and chloroplasts. Many Tat systems comprise three functionally different membrane proteins, TatA, TatB, and TatC, but TatA and TatE seem to have overlapping functions, with TatA having by far the more important role.

Orthologs on the map:
* arsenite/tail-anchored protein-transporting ATPase (arsA, ASNA1, K01551) [EC 7.3.2.7, 7.3.-.-]: human GET3; budding yeast GET3
* signal recognition particle 4.5S RNA (ffs, K01983): E. coli ffs
* preprotein translocase subunit SecA (secA, K03070) [EC 7.4.2.8]: E. coli secA
* preprotein translocase subunit SecB (secB, K03071): E. coli secB
* preprotein translocase subunit SecD (secD, K03072): E. coli secD
* preprotein translocase subunit SecE (secE, K03073): E. coli secE
* preprotein translocase subunit SecF (secF, K03074): E. coli secF
* preprotein translocase subunit SecG (secG, K03075): E. coli secG
* preprotein translocase subunit SecY (secY, K03076): E. coli secY
* signal peptidase I (lepB, K03100) [EC 3.4.21.89]: E. coli lepB
* signal peptidase II (lspA, K03101) [EC 3.4.23.36]: E. coli lspA
* signal recognition particle subunit SRP14 (SRP14, K03104): human SRP14; budding yeast SRP14
* signal recognition particle subunit SRP19 (SRP19, K03105): human SRP19; budding yeast SEC65
* signal recognition particle subunit SRP54 (SRP54, ffh, K03106) [EC 3.6.5.4]: human SRP54; budding yeast SRP54; E. coli ffh
* signal recognition particle subunit SRP68 (SRP68, K03107): human SRP68; budding yeast SRP68
* signal recognition particle subunit SRP72 (SRP72, K03108): human SRP72; budding yeast SRP72
* signal recognition particle subunit SRP9 (SRP9, K03109): human SRP9
* fused signal recognition particle receptor (ftsY, K03110): E. coli ftsY
* sec-independent protein translocase protein TatA (tatA, K03116): E. coli tatA
* sec-independent protein translocase protein TatB (tatB, K03117): E. coli tatB
* sec-independent protein translocase protein TatC (tatC, K03118): E. coli tatC
* preprotein translocase subunit YajC (yajC, K03210): E. coli yajC
* YidC/Oxa1 family membrane protein insertase (yidC, spoIIIJ, K03217): human OXA1L; budding yeast OXA1; E. coli yidC
* sec-independent protein translocase protein TatE (tatE, K03425): E. coli tatE
* protein transport protein SEC61 subunit gamma and related proteins (SEC61G, SSS1, K07342): human SEC61G; budding yeast SSS1
* protein transport protein SEC61 subunit beta (SEC61B, SBH2, K09481): human SEC61B; budding yeast SBH2, SBH1
* endoplasmic reticulum chaperone BiP (HSPA5, BIP, K09490) [EC 5.6.1.10]: human HSPA5; budding yeast KAR2
* translocation protein SEC63 (SEC63, DNAJC23, K09540): human SEC63; budding yeast SEC63
* mitochondrial inner membrane protease subunit 1 (IMP1, K09647) [EC 3.4.21.-]: human IMMP1L; budding yeast IMP1
* mitochondrial inner membrane protease subunit 2 (IMP2, K09648) [EC 3.4.21.-]: human IMMP2L; budding yeast IMP2
* protein transport protein SEC61 subunit alpha (SEC61A, K10956): human SEC61A1, SEC61A2; budding yeast SSH1, SEC61
* SecD/SecF fusion protein (secDF, K12257)
* signal recognition particle receptor subunit beta (SRPRB, SRP102, K12272): human SRPRB; budding yeast SRP102
* translocation protein SEC62 (SEC62, K12275): human SEC62; budding yeast SEC62
* signal peptidase complex subunit 1 (SPCS1, K12946) [EC 3.4.-.-]: human SPCS1; budding yeast SPC1
* signal peptidase complex subunit 2 (SPCS2, SPC2, K12947) [EC 3.4.-.-]: human SPCS2; budding yeast SPC2
* signal peptidase complex subunit 3 (SPCS3, SPC3, K12948) [EC 3.4.-.-]: human SPCS3; budding yeast SPC3
* signal peptidase I (SEC11, sipW, K13280) [EC 3.4.21.89]: human SEC11A, SEC11C; budding yeast SEC11
* secretion monitor (secM, K13301): E. coli secM
* signal recognition particle receptor subunit alpha (SRPR, K13431): human SRPRA; budding yeast SRP101
* small glutamine-rich tetratricopeptide repeat-containing protein alpha (SGTA, K16365): human SGTA; budding yeast SGT2
* tail-anchored protein insertion receptor (GET1, WRB, K22384): human GET1; budding yeast GET1
* GET complex subunit GET2 (GET2, K22386): budding yeast GET2
* Golgi to ER traffic protein 4 (GET4, K23387): human GET4; budding yeast GET4
* ubiquitin-like protein 4 (UBL4, K23388): human UBL4B, UBL4A; budding yeast MDY2
* large proline-rich protein BAG6 (BAG6, K23390): human BAG6
* SRP-independent targeting protein 1 (SND1, K27163): budding yeast SND1
* SRP-independent targeting protein 2 (SND2, TMEM208, K27164): human TMEM208; budding yeast SND2
* SRP-independent targeting protein 3 (SND3, PHO88, K27165): budding yeast SND3

Cross-references:
* GO: 0043952 0043953

References:
* Dalbey RE and Robinson C. Protein translocation into and across the bacterial plasma membrane and the plant thylakoid membrane. Trends Biochem Sci 24:17-22 (1999) doi:10.1016/S0968-0004(98)01333-4
* Berks BC et al. The Tat protein export pathway. Mol Microbiol 35:260-74 (2000) doi:10.1046/j.1365-2958.2000.01719.x
* Wexler M et al. TatD is a cytoplasmic protein with DNase activity. No requirement for TatD family proteins in sec-independent protein export. J Biol Chem 275:16717-22 (2000) doi:10.1074/jbc.M000800200
* Jongbloed JD et al. TatC is a specificity determinant for protein secretion via the twin-arginine translocation pathway. J Biol Chem 275:41350-7 (2000) doi:10.1074/jbc.M004887200
* Rapoport TA. Protein translocation across the eukaryotic endoplasmic reticulum and bacterial plasma membranes. Nature 450:663-9 (2007) doi:10.1038/nature06384
* Flower AM. The SecY translocation complex: convergence of genetics and structure. Trends Microbiol 15:203-10 (2007) doi:10.1016/j.tim.2007.03.001
* Osborne AR et al. Protein translocation by the Sec61/SecY channel. Annu Rev Cell Dev Biol 21:529-50 (2005) doi:10.1146/annurev.cellbio.21.012704.133214
* Paetzel M et al. Signal peptidases. Chem Rev 102:4549-80 (2002) doi:10.1021/cr010166y
* Paetzel M et al. The structure and mechanism of bacterial type I signal peptidases. A novel antibiotic target. Pharmacol Ther 87:27-49 (2000) doi:10.1016/S0163-7258(00)00064-4
* Ng SY et al. Archaeal signal peptidases. Microbiology 153:305-14 (2007) doi:10.1099/mic.0.2006/003087-0
* Desvaux M et al. Secretion and subcellular localizations of bacterial proteins: a semantic awareness issue. Trends Microbiol 17:139-45 (2009) doi:10.1016/j.tim.2009.01.004
* Nakatogawa H et al. Control of SecA and SecM translation by protein secretion. Curr Opin Microbiol 7:145-50 (2004) doi:10.1016/j.mib.2004.01.001
* PubMed ids linked to this entry: 10087917, 10652088, 10747959, 10924740, 11007775, 12475201, 15063851, 16212506, 17259602, 17368028, 18046402, 19299134
